alpha-L-fucoside (Homo sapiens): relations recorded in HumanCyc
Pathway Commons derived these pairs by rule from the database's reactions. Any PMIDs belong to those reactions, and may not test the pair.

alpha-L-fucoside is used to produce L-fucopyranose; alcohol.